Causal activity model. Organism: Drosophila melanogaster.

1. procollagen-lysine 5-dioxygenase activity, enabled by Plod [sequence similarity: GO_REF:0000024]
   procollagen amino-acid residue => procollagen 5-hydroxy-L-lysine [GO_REF:0000024]
   occurs in: endoplasmic reticulum [FB:FBrf0213032, PMID 20888931]
   part of: protein O-linked glycosylation via galactose [GO_REF:0000024]

2. procollagen galactosyltransferase activity, enabled by CG31915 [sequence similarity: GO_REF:0000024]
   input: procollagen 5-hydroxy-L-lysine [GO_REF:0000024]
   occurs in: endoplasmic reticulum lumen [GO_REF:0000024]
   part of: protein O-linked glycosylation via galactose [GO_REF:0000024]
   provides input for step 4 (Plod procollagen glucosyltransferase activity) [sequence similarity: GO_REF:0000024]

3. procollagen galactosyltransferase activity, enabled by Plod [sequence similarity: GO_REF:0000024]
   input: procollagen 5-hydroxy-L-lysine [GO_REF:0000024]
   occurs in: endoplasmic reticulum [PMID 20888931]
   part of: protein O-linked glycosylation via galactose [GO_REF:0000024]
   provides input for step 4 (Plod procollagen glucosyltransferase activity)

4. procollagen glucosyltransferase activity, enabled by Plod [sequence similarity: GO_REF:0000024]
   occurs in: endoplasmic reticulum [PMID 20888931]
   part of: protein O-linked glycosylation via galactose [GO_REF:0000024]

Gene products: CG31915, Plod

Model: Protein O-glycosylation (procollagen O-galactosylation) (Dmel)